Organism: Homo sapiens

Ligands in cell-cell communication lists:
- ALDH1A1 (Aldehyde dehydrogenase 1A1): listed by OmniPath ligrecextra
- ALDH1A2 (Retinal dehydrogenase 2): listed by OmniPath ligrecextra
- ALDH1A3 (Retinaldehyde dehydrogenase 3): listed by OmniPath ligrecextra

Receptor: CRABP2+RXRB